9-methyldecanoyl-CoA (cpd48057) in ModelSEED biochemistry

formula C32H52N7O17P3S, charge -4, mass 931.781; SMILES CC(C)CCCCCCCC(=O)SCCNC(=O)CCNC(=O)[C@H](O)C(C)(C)COP(=O)([O-])OP(=O)([O-])OC[C@H]1O[C@@H](n2cnc3c(N)ncnc32)[C@H](O)[C@@H]1OP(=O)([O-])[O-]; InChIKey RCXPSWVRHIYDCZ-GRBGHKMPSA-J

MetaCyc CPD-23345

Formed in:
- ATP + CoA + 9-methyldecanoate <=> ADP + Phosphate + 9-methyldecanoyl-CoA (rxn59396)
Consumed in:
- Vanillylamine + 9-methyldecanoyl-CoA <=> CoA + H+ + homodihydrocapsaicin (rxn57895)